Organism: Maricaulis maris (strain MCS10) (Caulobacter maris)

Member: 7-cyano-7-deazaguanine synthase, gene queC (Mmar10_0717), UniProt Q0ARS7, EC 6.3.4.20
  7-carboxy-7-carbaguanine + NH4(+) + 2 ATP => 7-cyano-7-carbaguanine + 2 AMP + 2 diphosphate + 2 H(+) [RHEA:27982]
  7-carboxy-7-carbaguanine + ATP + H(+) => 7-carboxyadenylyl-7-carbaguanine + diphosphate [RHEA:85175]
  7-carboxyadenylyl-7-carbaguanine + NH4(+) => 7-amido-7-carbaguanine + AMP + 2 H(+) [RHEA:85179]
  7-amido-7-carbaguanine + ATP => 7-iminomethyladenylyl-7-carbaguanine + diphosphate [RHEA:85183]
  7-iminomethyladenylyl-7-carbaguanine => 7-cyano-7-carbaguanine + AMP + H(+) [RHEA:85187]
  Cofactors: Zn(2+)
  Function: Catalyzes the ATP-dependent conversion of 7-carboxy-7-deazaguanine (CDG) to 7-cyano-7-deazaguanine (preQ(0)).
  Evidence for the pathway: by sequence model

Pathway: 7-cyano-7-deazaguanine biosynthesis (purine metabolism) in Maricaulis maris (strain MCS10) (Caulobacter maris).
